Proposed biogenesis of pyrroloiminoquinones in marine sponges originating from tryptophan
Molecular Networking Reveals Two Distinct Chemotypes in Pyrroloiminoquinone-Producing Tsitsikamma favus Sponges. Jarmo-Charles J. Kalinski, et al. Mar Drugs. 2019 Jan;17(1):60. PMC6356464, Figure 4

Proposed biogenesis of pyrroloiminoquinones in marine sponges originating from tryptophan. Dashed arrows represent possible alternative reaction pathways. Shaded backgrounds indicate structures predominantly identified in organic extracts of T. favus type I in blue and type II in red. Variable substituents are drawn in grey. TDC: tyrosine decarboxylase; PAH: phenylalanine hydroxylase. The proposed biosynthetic pathway in T. favus has been adapted from various authors [,,,] and modified for relevance to this study.

Candidate Homo sapiens genes, from OCR of the figure and alias matching: HAL, PAH
